MNXR97802: D(-)-tartrate dehydratase

Reaction: oxaloacetate (MNXM46) + H2O (WATER) = (S,S)-tartrate (MNXM7948)
Mass and charge balanced.
Compounds:
- oxaloacetate (MNXM46; chebi:16452), C4H2O5, charge -2, SMILES O=C([O-])CC(=O)C(=O)[O-]
- H2O (WATER; mnx:WATER), H2O, charge 0, SMILES [H]O[H]
- (S,S)-tartrate (MNXM7948; chebi:30927), C4H4O6, charge -2, SMILES O=C([O-])[C@@H](O)[C@H](O)C(=O)[O-]
EC numbers: 4.2.1.81 (D(-)-tartrate dehydratase)

The same reaction in each source database:
- BiGG DTARTD (D(-)-tartrate dehydratase): H2O H2O + Oxaloacetate = D-tartrate
- KEGG R00340 ((S,S)-tartrate hydro-lyase (oxaloacetate-forming)): (S,S)-Tartaric acid <=> Oxaloacetate + H2O
- MetaCyc D--TARTRATE-DEHYDRATASE-RXN: D-tartrate <=> H2O + oxaloacetate
- Rhea 18289: (S,S)-tartrate = oxaloacetate + H2O
- SABIO-RK 820: D-Tartrate = H2O + Oxaloacetate
- ModelSEED rxn15040 ((S,S)-tartrate hydro-lyase (oxaloacetate-forming); (S,S)-tartrate hydro-lyase; D(-)-tartrate dehydratase; D-tartrate dehydratase; R00340): (S,S)-Tartaric acid = H2O + Oxaloacetate
